EC 3.2.2.27: uracil-DNA glycosylase (BRENDA) (part 2 of 6)

Purnapatre, K.; Varshney, U. Uracil DNA glycosylase from Mycobacterium smegmatis and its distinct biochemical properties (1998), Eur. J. Biochem., 256, 580-588.
Organisms: Mycolicibacterium smegmatis, Mycolicibacterium smegmatis SN2
Natural substrates and products: UDG initiates uracil excision repair to safeguard the genomic integrity, mechanism, overview [Mycolicibacterium smegmatis, Mycolicibacterium smegmatis SN2]
Substrates and products: Mycobacterium smegmatis UDG excises uracil from different loop positions of tetraloop hairpin substrates with comparable efficiencies, substrate Escherichia coli RZ1032 dut1 ung1 genomic DNA [Mycolicibacterium smegmatis, Mycolicibacterium smegmatis SN2]
Inhibitors (-): UGD inhibition protein from Bacillus subtilis (phage PBS-2-encoded uracil DNA glycosylase inhibitor, UDG forms a dissociable, activity-reduced complex with the inhibitor protein Ugi in 1:1 molar stoichiometry) [Mycolicibacterium smegmatis]
Specific activity: 14000 µmol/min/mg (purified native enzyme) [Mycolicibacterium smegmatis]
Subunits: x * 25000, SDS-PAGE [Mycolicibacterium smegmatis]; the initiating amino acid, formyl-methionine is cleaved from the mature UDG protein [Mycolicibacterium smegmatis]
Molecular weight: 25000 Da (x * 25000, SDS-PAGE) [Mycolicibacterium smegmatis]
pH optimum: 8 (first optimum) [Mycolicibacterium smegmatis]; 8.5-9 (second optimum) [Mycolicibacterium smegmatis]
pH range: 6.5-9.5 [Mycolicibacterium smegmatis]
Temperature optimum: 37 °C (assay at) [Mycolicibacterium smegmatis]
Purification: native enzyme 3111fold by anion exchange chromatography, gel filtration, another step of a different anion exchange chromatography, and DNA affinity and hydroxyapatatite chromatography [Mycolicibacterium smegmatis]
Application: drug development (the UDG from Mycobacterium smegmatis might be a useful target for inhibitor design) [Mycolicibacterium smegmatis]
Names used: uracil DNA glycosylase [Mycolicibacterium smegmatis]

Sobek, H.; Schmidt, M.; Frey, B.; Kaluza, K. Heat-labile uracil-DNA glycosylase: purification and characterization (1996), FEBS Lett., 388, 1-4.
Organisms: Escherichia coli
Natural substrates and products: uracil-mismatched double-stranded DNA + H2O -> uracil + double-stranded DNA with abasic site; uracil-mismatched single-stranded DNA + H2O -> uracil + single-stranded DNA with abasic site
Substrates and products: Ung catalyzes the removal of uracil from Ura-Cyt pairs in single-stranded long DNA consisting of identical repeated lesion-containing oligonucleotide units, constructed by ligation. Ung can utilize both double- and single-stranded substrates, preferring the latter; uracil-mismatched double-stranded DNA + H2O -> uracil + double-stranded DNA with abasic site (Ung can utilize both double- and single-stranded substrates, preferring the latter); uracil-mismatched single-stranded DNA + H2O -> uracil + single-stranded DNA with abasic site (Ung catalyzes the removal of uracil from Ura-Cyt pairs in single-stranded long DNA consisting of identical repeated lesion-containing oligonucleotide units, constructed by ligation. Ung can utilize both double- and single-stranded substrates, preferring the latter)
pH optimum: 7.5 (assay at)
Temperature optimum: 37 °C (assay at)
Names used: UNG

Sandigursky, M.; Franklin, W.A. Uracil-DNA glycosylase in the extreme thermophile Archaeoglobus fulgidus (2000), J. Biol. Chem., 275, 19146-19149.
Organisms: Archaeoglobus fulgidus
Protein: afung (O28007) (gene ung)
Natural substrates and products: uracil-mismatched double-stranded DNA + H2O -> uracil + double-stranded DNA with abasic site; uracil-mismatched single-stranded DNA + H2O -> uracil + single-stranded DNA with abasic site
Substrates and products: uracil-mismatched double-stranded DNA + H2O -> uracil + double-stranded DNA with abasic site (removing uracil from double-stranded DNA containing either a U-A or U-G base pair); uracil-mismatched double-stranded DNA + H2O -> uracil + double-stranded DNA with abasic site (is capable of removing uracil from double-stranded DNA containing either a U/A or U/G base pair); uracil-mismatched single-stranded DNA + H2O -> uracil + single-stranded DNA with abasic site (removing uracil from single-stranded DNA containing either a U-A or U-G base pair)
Inhibitors (-): apurinic/apyrimidinic site (the enzyme is product-inhibited by both uracil and apurinic/apyrimidinic sites); UDG is product-inhibited by both uracil and apurinic/apyrimidinic sites; Uracil (the enzyme is product-inhibited by both uracil and apurinic/apyrimidinic sites; UDG is product-inhibited by both uracil and apurinic/apyrimidinic sites)
KM: 0.0005 mM for uracil-mismatched double-stranded DNA (pH 7.5, 37°C); 0.0005 mM for uracil-mismatched single-stranded DNA (pH 7.5, 37°C); 0.0005 mM for uracil-mismatched double-stranded DNA (pH 7.8, 70°C); 0.0005 mM for uracil-mismatched single-stranded DNA (pH 7.8, 95°C)
kcat: 0.55 s-1 for uracil-mismatched double-stranded DNA (pH 7.5, 37°C); 0.55 s-1 for uracil-mismatched single-stranded DNA (pH 7.8, 95°C); 0.917 s-1 for uracil-mismatched single-stranded DNA (pH 7.5, 37°C); 0.92 s-1 for uracil-mismatched double-stranded DNA (pH 7.8, 70°C)
kcat/KM: 1100 mM-1 s-1 for uracil-mismatched single-stranded DNA (pH 7.8, 95°C); 1840 mM-1 s-1 for uracil-mismatched double-stranded DNA (pH 7.8, 70°C)
Function: physiological function (the enzyme is essential for maintaining genomic integrity)
pH optimum: 7-8.5
Thermal stability: 95 °C (1.5 h, completely stable with no loss of activity); 95 °C (1.5 h, enzyme maintains full activity)
Cloning: expression in Escherichia coli; gene ung, expression of His-tagged enzyme in Escherichia coli strain BW310(DE3)
Purification: recombinant His-tagged enzyme from Escherichia coli strain BW310(DE3) by nickel affinity and anion exchange chromatography
Names used: AFUDG; UDG; UNG

Boorstein, R.J.; Cumming, A.; Marenstein, D.R.; Chan, M.K.; Ma, Y.; Neubert, T.A.; Brown, S.M.; Teebor, G.W. Definitive identification of mammalian 5-hydroxymethyluracil DNA N-glycosylase activity as SMUG1 (2001), J. Biol. Chem., 276, 41991-41997.
Organisms: Bos taurus, Homo sapiens
Protein: CAALFM_C205580WA;orf19.14160 (Q59T47) [Bos taurus]; SMUG1 (Q53HV7) [Homo sapiens]
Natural substrates and products: uracil-mismatched single-stranded DNA + H2O -> uracil + single-stranded DNA with abasic site [Homo sapiens, Bos taurus]
Substrates and products: 5-hydroxyuracil-mismatched single-stranded DNA + H2O -> 5-hydroxyuracil + single-stranded DNA with abasic site (DNA of Bacillus subtilis phage SPO1) [Bos taurus]; substrate specificity of SMUG, activity of hSMUG1 against uracil containing single- and double-stranded DNA containing matched and mismatched uracil, overview [Homo sapiens]; uracil-mismatched single-stranded DNA + H2O -> uracil + single-stranded DNA with abasic site (single-stranded 26-mer uracil-containing 2'-deoxyribose oligonucleotide) [Homo sapiens, Bos taurus]
Source tissue: thymus [Bos taurus]
Subunits: x * 30000-34000, SDS-PAGE [Homo sapiens, Bos taurus]; peptide mapping [Bos taurus]
pH optimum: 7.5 (assay at) [Homo sapiens, Bos taurus]
Temperature optimum: 37 °C (assay at) [Homo sapiens, Bos taurus]
Cloning: expression as GST-tagged enzyme [Homo sapiens]
Purification: native enzyme from thymus by ammonium sulfate fractionation, ion exchange chromatography, heparin affinity chromatography, and DNA affinity chromatography [Bos taurus]; recombinant GST-tagged enzyme about 500fold, the tag is removed [Homo sapiens]
Renaturation: renaturation of the enzyme from gel slices after SDS-PAGE, method, overview [Bos taurus]
Names used: DNA N-glycosylase [Homo sapiens, Bos taurus]; HMUDG [Bos taurus]; single-stranded monofunctional uracil DNA N-glycosylase [Homo sapiens, Bos taurus]; SMUG1 [Homo sapiens, Bos taurus]

Kavli, B.; Sundheim, O.; Akbari, M.; Otterlei, M.; Nilsen, H.; Skorpen, F.; Aas, P.A.; Hagen, L.; Krokan, H.E.; Slupphaug, G. hUNG2 is the major repair enzyme for removal of uracil from U:A matches, U:G mismatches, and U in single-stranded DNA, with hSMUG1 as a broad specificity backup (2002), J. Biol. Chem., 277, 39926-39936.
Organisms: Homo sapiens
Protein: CCNO (P22674)
Natural substrates and products: 3,N4-ethenocytosine-mismatched single-stranded DNA + H2O -> 3,N4-ethenocytosine + single-stranded DNA with abasic site; 5-hydroxyuracil-mismatched single-stranded DNA + H2O -> 5-hydroxyuracil + single-stranded DNA with abasic site; hSMUG1 removes uracil from both double- and single-stranded DNA in nuclear chromatin, hSMUG1 has a broad substrate specificity, including 5-hydroxymethyluracil, and 3,N4-ethenocytosine. hSMUG1 acts as a broad specificity backup and is the major 5-hydroxymethyluracil-DNA glycosylase in nuclear cell extracts, overview; hUNG2 removes uracil from both double- and single-stranded DNA in nuclear chromatin. hUNG2 in nuclear extracts initiates base excision repair of plasmids containing either U-A and U-G in vitro. hUNG2 is responsible for both prereplicative removal of deaminated cytosine and postreplicative removal of misincorporated uracil at the replication fork, it is the major enzyme for removal of deaminated cytosine outside of replication foci, overview; uracil-mismatched double-stranded DNA + H2O -> uracil + double-stranded DNA with abasic site; uracil-mismatched single-stranded DNA + H2O -> uracil + single-stranded DNA with abasic site
Substrates and products: 5-hydroxymethyluracil-mismatched double-stranded DNA with U-A mismatch + H2O -> 5-hydroxymethyluracil + double-stranded DNA with abasic site; 5-hydroxymethyluracil-mismatched double-stranded DNA with U-G mismatch + H2O -> 5-hydroxymethyluracil + double-stranded DNA with abasic site; 5-hydroxymethyluracil-mismatched single-stranded DNA + H2O -> 5-hydroxymethyluracil + single-stranded DNA with abasic site; substrate specificity, overview; uracil-mismatched double-stranded DNA with U-A mismatch + H2O -> uracil + double-stranded DNA with abasic site; uracil-mismatched double-stranded DNA with U-G mismatch + H2O -> uracil + double-stranded DNA with abasic site
Metals and ions: Mg2+ (strongly stimulating at physiological concentrations); Mg2+ (strongly stimulating at physiological concentrations, 10fold for Ung2 at 10 mM. Mg2+ increases the preference of hUNG2 toward uracil in ssDNA nearly 40fold); NaCl (hSMUG1 is stimulated by 30% at 70 mM NaCl); NaCl (hUNG2 is stimulated 2fold by 50 mM NaCl)
Activators (+): APE1 (has a strong stimulatory effect on hSMUG1 against dsU, apparently because of enhanced dissociation of hSMUG1 from AP sites in dsDNA. AP sites inhibit hSMUG1); AP sites do not inhibit hUNG2
KM: UNG2 kinetics; 0.0004 mM for uracil-mismatched double-stranded DNA with U-G mismatch (pH 7.5, 30°C, recombinant hUNG2); 0.0007 mM for uracil-mismatched double-stranded DNA with U-A mismatch (pH 7.5, 30°C, recombinant hUNG2); 0.0013 mM for uracil-mismatched double-stranded DNA with U-G mismatch (pH 7.5, 30°C, recombinant hSMUG1); 0.0017 mM for uracil-mismatched single-stranded DNA (pH 7.5, 30°C, recombinant hSMUG1); 0.0022 mM for uracil-mismatched single-stranded DNA (pH 7.5, 30°C, recombinant hUNG2); 0.0027 mM for 5-hydroxymethyluracil-mismatched double-stranded DNA with U-G mismatch (pH 7.5, 30°C, recombinant hSMUG1); 0.0038 mM for 5-hydroxymethyluracil-mismatched single-stranded DNA (pH 7.5, 30°C, recombinant hSMUG1); 0.004 mM for uracil-mismatched double-stranded DNA with U-A mismatch (pH 7.5, 30°C, recombinant hSMUG1); 0.0046 mM for 5-hydroxymethyluracil-mismatched double-stranded DNA with U-A mismatch (pH 7.5, 30°C, recombinant hSMUG1)
kcat: 0.015 s-1 for 5-hydroxymethyluracil-mismatched double-stranded DNA with U-A mismatch (pH 7.5, 30°C, recombinant hSMUG1); 0.04 s-1 for 5-hydroxymethyluracil-mismatched double-stranded DNA with U-G mismatch (pH 7.5, 30°C, recombinant hSMUG1); 0.052 s-1 for uracil-mismatched double-stranded DNA with U-A mismatch (pH 7.5, 30°C, recombinant hSMUG1); 0.055 s-1 for uracil-mismatched double-stranded DNA with U-G mismatch (pH 7.5, 30°C, recombinant hSMUG1); 0.098 s-1 for 5-hydroxymethyluracil-mismatched single-stranded DNA (pH 7.5, 30°C, recombinant hSMUG1); 0.29 s-1 for uracil-mismatched single-stranded DNA (pH 7.5, 30°C, recombinant hSMUG1); 2.28 s-1 for uracil-mismatched double-stranded DNA with U-A mismatch (pH 7.5, 30°C, recombinant hUNG2); 5.57 s-1 for uracil-mismatched double-stranded DNA with U-G mismatch (pH 7.5, 30°C, recombinant hUNG2); 46.1 s-1 for uracil-mismatched single-stranded DNA (pH 7.5, 30°C, recombinant hUNG2)
Specific activity: catalytic efficiencies of hUNG2 and hSMUG1; catalytic efficiency of hSMUG1
Localisation: nucleolus (hSMUG1 accumulates in nucleoli in living cells); nucleolus (hUNG2 is excluded from nucleoli in living cells, but hUNG2 accumulates in replication foci in the S-phase); nucleus (hUNG2)
Source tissue: colorectal carcinoma cell; CX-1 cell; HaCaT cell; HeLa cell; keratinocyte
pH optimum: 7-7.5 (hSMUG1); 7-7.5 (hUNG2)
pH range: pH profile of hSMUG1; pH profile of hUNG2
Temperature optimum: 30 °C (assay at)
Cloning: expression of hSMUG1 in Escherichia coli strain BL21(DE3); expression of hUNG2 in Escherichia coli strain BL21
Purification: recombinant hSMUG1 from Escherichia coli strain BL21(DE3) by protamine sulfate precipitation, hydrophobic interaction and adsorption chromatography, ultrafiltration, ion exchange chromatography, polyU-affinity, and again ion exchange chromatography. Recombinant hUNG2 from Escherichia coli strain BL21 by gel filtration, ion exchange chromatography, and ultrafiltration; recombinant hUNG2 from Escherichia coli strain BL21 by gel filtration, ion exchange chromatography, and ultrafiltration
Names used: single-strand selective monofunctional uracil-DNA glycosylase; SMUG1; UNG2; uracil-DNA glycosylase 2

Moe, E.; Leiros, I.; Smalas, A.O.; McSweeney, S. The crystal structure of mismatch-specific uracil-DNA glycosylase (MUG) from Deinococcus radiodurans reveals a novel catalytic residue and broad substrate specificity (2006), J. Biol. Chem., 281, 569-577.
Organisms: Deinococcus radiodurans
Protein: ung (Q9RWH9)
Reaction and mechanism: Hydrolyses single-stranded DNA or mismatched double-stranded DNA and polynucleotides, releasing free uracil (catalytic reaction mechanism, the catalytic residue is Asp93)
Substrates and products: uracil-mismatched double-stranded DNA + H2O -> uracil + double-stranded DNA with abasic site (30-bp dsDNA oligonucleotide substrates containing G-C, G-U, G-T, and A-U base pairs. Determination of kinetics using commercially available nick-translated calf thymus DNA with deoxy[5-3H]uridine 5'-triphosphate as substrate. To perform efficient glycoside bond cleavage, drMUG must stabilize the mismatched uracil in the specificity pocket, nucleotide stabilization by Tyr46, substrate binding mechanism, overview. Binding of thymine in the activity pocket is probably prevented by Ser36 and Ser39 in MUG, binding of cytosine is prevented by Asp84); uracil-mismatched single-stranded DNA + H2O -> uracil + single-stranded DNA with abasic site (single-stranded DNA containing uracil labeled with fluorescein in the 5'-end, sequence overview. Determination of kinetics using commercially available nick-translated calf thymus DNA with deoxy[5-3H]uridine 5'-triphosphate as substrate. To perform efficient glycoside bond cleavage, drMUG must stabilize the mismatched uracil in the specificity pocket, nucleotide stabilization by Tyr46, substrate binding mechanism, overview. Binding of thymine in the activity pocket is probably prevented by Ser36 and Ser39 in MUG, binding of cytosine is prevented by Asp84)
Specific activity: 0.01 µmol/min/mg (purified recombinant MUG)
Variants: D93A (site-directed mutagenesis, inactive mutant)
pH optimum: 8 (assay at)
Temperature optimum: 37 °C (assay at)
Crystal structure: purified recombinant wild-type MUG and MUG mutant D93A, crystal growth by mixing 0.001 ml drops of 10 mg/ml protein with a solution containing 0.2 M sodium acetate trihydrate, 0.1 M sodium cacodylate, pH 6.5, and 30% w/v polyethylene glycol 8000, equilibration at 18°C, hexagonal crystals suitable for data collection purposes appear after 1 day, X-ray diffraction structure determination and analysis at 1.7-1.75 A resolution, molecular replacement
Cloning: MUG, DNA and amino acid sequence determination and analysis, phylogenetic analysis, expression of wild-type and mutant enzymes in Escherichia coli strain Bl21(DE3)
Purification: recombinant wild-type and mutant enzymes from Escherichia coli strain Bl21(DE3)
Names used: mismatch-specific uracil-DNA glycosylase; three MUGs form a distintc MUG/thymidine-DNA glycosylase subfamily, called the MUG2 family; MUG

Darwanto, A.; Theruvathu, J.A.; Sowers, J.L.; Rogstad, D.K.; Pascal, T.; Goddard III, W.; Sowers, L.C. Mechanisms of base selection by human single-stranded selective monofunctional uracil-DNA glycosylase (2009), J. Biol. Chem., 284, 15835-15846.
Organisms: Homo sapiens
Protein: SMUG1 (Q53HV7)
Natural substrates and products: hSMUG1 removes uracil from both double- and single-stranded DNA, including 5-hydroxy-2'-deoxyuridine and 5-carboxy-2'-deoxyuridine, substrate selectivity mechanism, overview; uracil-mismatched double-stranded DNA + H2O -> uracil + double-stranded DNA with abasic site; uracil-mismatched single-stranded DNA + H2O -> uracil + single-stranded DNA with abasic site
Substrates and products: preference of hSMUG1 for mispaired uracil over uracil paired with adenine, substrate selectivity with oligonucleotide 24-mers containing uracil with different 5-substituents, overview
Inhibitors (-): no inhibition of SMUG1 by uracil glycosylase inhibitor
KM: SMUG1 single-turnover kinetics using oligonucleotide substrates containing purine and pyrimidine analogs
Source tissue: HeLa-S3 cell
pH optimum: 8 (assay at)
Temperature optimum: 37 °C (assay at)
Cloning: SMUG1 is encoded within a small region of human chromosome 12, cloning from HeLa S3 cells, expression of GST-tagged SMUG1 in Escherichia coli strain BL21(DE3)
Purification: recombinant GST-tagged SMUG1 from Escherichia coli strain BL21(DE3) by glutathione affinity chromatography, the tag is cleaved off by thrombin
Names used: single-strand selective monofunctional uracil-DNA glycosylase; SMUG1

Hoseki, J.; Okamoto, A.; Masui, R.; Shibata, T.; Inoue, Y.; Yokoyama, S.; Kuramitsu, S. Crystal structure of a family 4 uracil-DNA glycosylase from Thermus thermophilus HB8 (2003), J. Mol. Biol., 333, 515-526.
Organisms: Thermus thermophilus, Thermus thermophilus HB8 / ATCC 27634 / DSM 579
Protein: udg (Q7WYV4) (gene udg) [Thermus thermophilus, Thermus thermophilus HB8 / ATCC 27634 / DSM 579]
Reaction and mechanism: Hydrolyses single-stranded DNA or mismatched double-stranded DNA and polynucleotides, releasing free uracil (catalytic reaction mechanism, the active side comprises the GEGPG motif, residues 40-44, the side-chain of Arg161 in family 4 TthUDG might play a role in binding AP-DNA after catalysis) [Thermus thermophilus]
Natural substrates and products: UDG is an essential enzyme for maintaining the integrity of genomic information, it is the first enzyme of a base excision repair, BER, pathway that corrects uracil lesions. TthUDG specifically recognizes uracil that is flipped out from double-stranded DNA, in a manner similar to that of the family 1 human UDG, rather than binding to the guanine base of the complementary strand in mismatched DNA, as does the family 2 Escherichia coli MUG [Thermus thermophilus, Thermus thermophilus HB8 / ATCC 27634 / DSM 579]; uracil-mismatched double-stranded DNA + H2O -> uracil + double-stranded DNA with abasic site [Thermus thermophilus, Thermus thermophilus HB8 / ATCC 27634 / DSM 579]; uracil-mismatched single-stranded DNA + H2O -> uracil + single-stranded DNA with abasic site [Thermus thermophilus, Thermus thermophilus HB8 / ATCC 27634 / DSM 579]
Substrates and products: uracil-mismatched double-stranded DNA + H2O -> uracil + double-stranded DNA with abasic site (UDG removes uracil from DNA to initiate DNA base excision repair, Thermus thermophilus UDG processes both single-stranded and double-stranded DNA containing uracil, regardless of opposing base, but does not process G-T mismatched DNA, nor does it possess AP endonuclease activity, uracil bases in U-A mismatches are excised less efficiently, due to the stability of that particular base-pair. The UDG possesses a [4Fe-4S] cluster, distant from the active site, which interacts with loop structures and is unessential to the activity but necessary for stabilizing the loop structures. Uracil recognition mechanism, overview) [Thermus thermophilus, Thermus thermophilus HB8 / ATCC 27634 / DSM 579]; uracil-mismatched single-stranded DNA + H2O -> uracil + single-stranded DNA with abasic site (UDG removes uracil from DNA to initiate DNA base excision repair, Thermus thermophilus UDG processes both single-stranded and double-stranded DNA containing uracil, regardless of opposing base, but does not process G-T mismatched DNA, nor does it possess AP endonuclease activity, uracil bases in U-A mismatches are excised less efficiently, due to the stability of that particular base-pair. The UDG possesses a [4Fe-4S] cluster, distant from the active site, which interacts with loop structures and is unessential to the activity but necessary for stabilizing the loop structures. Uracil recognition mechanism, overview) [Thermus thermophilus, Thermus thermophilus HB8 / ATCC 27634 / DSM 579]
Metals and ions: Fe2+ (the UDG possesses a [4Fe-4S] cluster, distant from the active site, which interacts with loop structures and is unessential to the activity but necessary for stabilizing the loop structures) [Thermus thermophilus]
Inhibitors (-): G-U dsDNA (product inhibition) [Thermus thermophilus]
IC50: 0.000088 mM for G-U dsDNA (pH 7.5, 37°C, family 4 UDG) [Thermus thermophilus]
KM: kinetic analysis [Thermus thermophilus]; 0.001 mM for uracil-mismatched single-stranded DNA (pH 7.5, 37°C, family 4 UDG) [Thermus thermophilus]
kcat: 0.17 s-1 for uracil-mismatched single-stranded DNA (pH 7.5, 37°C, family 4 UDG) [Thermus thermophilus]
Subunits: the UDG possesses a [4Fe-4S] cluster, distant from the active site, which interacts with loop structures and is unessential to the activity but necessary for stabilizing the loop structures, salt-bridges and ion pairs on the molecular surface and the presence of proline on loops and turns contribute to the enzyme's thermostability [Thermus thermophilus]
pH optimum: 7.5 (assay at) [Thermus thermophilus]
Temperature optimum: 37 °C (assay at) [Thermus thermophilus]
Thermal stability: salt-bridges and ion pairs on the molecular surface and the presence of proline on loops and turns contribute to the enzyme's thermostability [Thermus thermophilus]
Crystal structure: family 4 UDG in complex with uracil, hanging drop vapor diffusion method, mixing of 0.002 ml of 13 mg/ml of selenomethionyl protein solution with 0.002 ml of 1.2-1.5 M ammonium sulfate, 25% v/v glycerol, and 75 mM Tris-HCl, pH 8.5, and equilibration against 0.3 ml of the reservoir solution at 4°C, X-ray diffraction structure determination and analysis at 1.5 A resolution [Thermus thermophilus]
Cloning: gene udg [Thermus thermophilus]
Names used: the enzyme belongs to the UDG family 4 [Thermus thermophilus]; UDG [Thermus thermophilus]

Kosaka, H.; Hoseki, J.; Nakagawa, N.; Kuramitsu, S.; Masui, R. Crystal structure of family 5 uracil-DNA glycosylase bound to DNA (2007), J. Mol. Biol., 373, 839-850.
Organisms: Thermus thermophilus, Thermus thermophilus HB8 / ATCC 27634 / DSM 579
Protein: TTHA1043 (Q5SJG5) (family 5 UDGB, gene TtUDGB) [Thermus thermophilus, Thermus thermophilus HB8 / ATCC 27634 / DSM 579]
Reaction and mechanism: Hydrolyses single-stranded DNA or mismatched double-stranded DNA and polynucleotides, releasing free uracil (a conserved asparagine residue acts as a ligand to the catalytic water molecule, and another water molecule acts as a barrier during substrate recognition, slide-in mechanism for initial damage recognition, catalytic reaction mechanism, overview) [Thermus thermophilus]
Natural substrates and products: UDG removes uracil generated by the deamination of cytosine or misincorporation of deoxyuridine monophosphate. The fifth UDG family lacks a polar residue in the active-site motif, which mediates the hydrolysis of the glycosidic bond by activation of a water molecule in UDG families 1 to 4 [Thermus thermophilus, Thermus thermophilus HB8 / ATCC 27634 / DSM 579]; uracil-mismatched double-stranded DNA + H2O -> uracil + double-stranded DNA with abasic site [Thermus thermophilus, Thermus thermophilus HB8 / ATCC 27634 / DSM 579]
Substrates and products: family 5 UDGB in complex with rAP-G DNA and rAP-A DNA, substrate specificity and binding structure analysis, modelling, overview [Thermus thermophilus, Thermus thermophilus HB8 / ATCC 27634 / DSM 579]
Variants: D75A (the D75A mutant shows low enzymatic activity for the removal of uracil from U-G or thymine from T-G. However, the mutant can distinguish between the C5-hydrogen and the C5-methyl group) [Thermus thermophilus]
Subunits: family 5 UDGB secondary structure elements, overview [Thermus thermophilus]
pH optimum: 7.5 (assay at) [Thermus thermophilus]
Temperature optimum: 37 °C (assay at) [Thermus thermophilus]
Crystal structure: recombinant family 5 UDGB, as free protein or selenomethionine-labeled protein, or in complex with rAP-G DNA and rAP-A DNA, hanging drop vapor diffusion method, 0.001 ml drops of 11 mg/ml TtUDGB are mixed with 0.001 ml of 9-13% v/v PEG 3350, 0.2 M ammonium acetate, 5% v/v glycerol and 0.1 M MES, pH 6.5, and equilibrated against 0.5 ml of the reservoir solution at 20°C. X-ray diffraction structure determination and analysis at 1.45-2.1 A resolution, molecular replacement [Thermus thermophilus]
Cloning: gene TtUDGB, expression of wild-type and selenomethionine-labeled enzymes in Escherichia coli strain BL21(DE3) [Thermus thermophilus]
Purification: recombinant wild-type and selenomethionine-labeled enzymes from Escherichia coli strain BL21(DE3) by hydrophobic interaction and anion exchange chromatography, followed by hydroxyapatite adsorption chromatography and gel filtration [Thermus thermophilus]
Names used: the enzyme is an UDG family 5 enzyme belonging to the UDG superfamily [Thermus thermophilus]; UDG [Thermus thermophilus]

Mi, R.; Dong, L.; Kaulgud, T.; Hackett, K.W.; Dominy, B.N.; Cao, W. Insights from xanthine and uracil DNA glycosylase activities of bacterial and human SMUG1: switching SMUG1 to UDG (2009), J. Mol. Biol., 385, 761-778.
Organisms: Geobacter metallireducens, Geobacter metallireducens GS-15 / ATCC 53774 / DSM 7210, Homo sapiens
Protein: Gmet_0095 (Q39ZI0) (SMUG1; SMUG1) [Geobacter metallireducens, Geobacter metallireducens GS-15 / ATCC 53774 / DSM 7210]; SMUG1 (Q53HV7) (SMUG1) [Homo sapiens]
Substrates and products: SMUG1 is an uracil-DNA glycosylase, that also shows xanthine-DNA glycosylase activity, XDG, EC 3.2.2.15 [Homo sapiens]; SMUG1 is an uracil-DNA glycosylase, that also shows xanthine-DNA glycosylase activity, XDG, EC 3.2.2.15, but is not active in excising hypoxanthine and oxanine from DNA [Geobacter metallireducens, Geobacter metallireducens GS-15 / ATCC 53774 / DSM 7210]
KM: substrate specificity, kinetic analysis [Geobacter metallireducens]
Variants: A214R (site-directed mutagenesis, the mutant shows altered substrate specificity for cleavage of uracil-DNA base pairs in comparison to the wild-type enzyme, overview) [Geobacter metallireducens]; G60Y (site-directed mutagenesis, the mutation completely abolishes XDG and UDG activity, which is consistent with a modeled structure in which G60Y blocks the entry of either xanthine or uracil to the base binding pocket) [Geobacter metallireducens]; G63P (site-directed mutagenesis, the proline substitution at the G63 position switches the SMUG1 enzyme to an exclusive UDG with equal activity for all uracil-DNA base pairs) [Geobacter metallireducens]; H210G (site-directed mutagenesis, the mutant shows altered substrate specificity for cleavage of uracil-DNA base pairs in comparison to the wild-type enzyme, overview) [Geobacter metallireducens]; H210M (site-directed mutagenesis, the mutant shows altered substrate specificity for cleavage of uracil-DNA base pairs in comparison to the wild-type enzyme, overview) [Geobacter metallireducens]; H210N (site-directed mutagenesis, the mutant shows altered substrate specificity for cleavage of uracil-DNA base pairs in comparison to the wild-type enzyme, overview) [Geobacter metallireducens]; M57L (site-directed mutagenesis, the mutation increases the flexibility of the motif 2 loop region and specifically A214, the mutant shows reduced catalytic activity and altered substrate specificity for cleavage of uracil-DNA base pairs in comparison to the wild-type enzyme, overview) [Geobacter metallireducens]
Subunits: mutational analysis and molecular dynamics simulations of SMUG1 identify important structural determinants in conserved motifs 1 and 2 for XDG and UDG activities [Geobacter metallireducens]
Cloning: SMUG1, DNA and amino acid sequence determination and analysis [Geobacter metallireducens]; SMUG1, sequence comparison [Homo sapiens]
Names used: SMUG1 belongs to the family 3 of the UDG superfamily [Geobacter metallireducens, Homo sapiens]; single-strand-selective monofunctional uracil DNA glycosylase [Geobacter metallireducens, Homo sapiens]; SMUG1 [Geobacter metallireducens, Homo sapiens]

Im, E.K.; Han, Y.S.; Chung, J.H. Functional changes in a novel uracil-DNA glycosylase determined by mutational analyses (2008), Mikrobiologiia, 77, 644-650.
Organisms: Methanocaldococcus jannaschii, Methanocaldococcus jannaschii DSM 2661
Protein: MJ1434 (Q58829) [Methanocaldococcus jannaschii, Methanocaldococcus jannaschii DSM 2661]
Substrates and products: uracil-mismatched double-stranded oligonucleotide + H2O -> uracil + double-stranded oligonucleotide with abasic site (oligonucleotide duplex containing a U:T mispair) [Methanocaldococcus jannaschii, Methanocaldococcus jannaschii DSM 2661]
Variants: D150E (site-directed mutagenesis, inactive mutant) [Methanocaldococcus jannaschii]; D150E (displays reduced activity of about 70% of the wild type value) [Methanocaldococcus jannaschii]; D150W (site-directed mutagenesis, the mutant shows 70% of wild-type enzyme activity) [Methanocaldococcus jannaschii]; D150W (completely lacks DNA glycosylase activity) [Methanocaldococcus jannaschii]; E132K (site-directed mutagenesis, a mutation in the HhH motif with a lysine residue equivalent to Lys120 in endonuclease III leading to conversion of the enzyme into a bifunctional glycosylase/AP lyase capable of both removing uracil at a glycosylic bond and cleaving the phosphodiester backbone at an AP site. Mutant E132K catalyzes a beta-elimination reaction at the AP site via uracil excision and forms a Schiff base intermediate in the form of a protein-DNA complex) [Methanocaldococcus jannaschii]; E132K (mutation converts the enzyme into a bifunctional glycosylase/AP lyase capable of both removing uracil at a glycosylic bond and cleaving the phosphodiester backbone at an apurinic/apyrimidinic site. The mutant catalyzes a beta-elimination reaction at the apurinic/apyrimidinic site via uracil excision and forms a Schiff base intermediate in the form of a protein-DNA complex) [Methanocaldococcus jannaschii]; Y152E (site-directed mutagenesis, the mutant shows unaltered enzyme activity compared to the wild-type enzyme) [Methanocaldococcus jannaschii]; Y152E (retains unchanged levels of uracil-DNA glycosylase activity) [Methanocaldococcus jannaschii]; Y152N (site-directed mutagenesis, the mutant shows unaltered enzyme activity compared to the wild-type enzyme) [Methanocaldococcus jannaschii]; Y152N (retains unchanged levels of uracil-DNA glycosylase activity) [Methanocaldococcus jannaschii]
Subunits: x * 24000, SDS-PAGE [Methanocaldococcus jannaschii]; UDG contains a helix-hairpin-helix motif and Gly/Pro rich loop in the GPD region important for catalytic activity [Methanocaldococcus jannaschii]
Molecular weight: 24000 Da (x * 24000, SDS-PAGE) [Methanocaldococcus jannaschii]
pH optimum: 6 (assay at) [Methanocaldococcus jannaschii]
Temperature optimum: 50 °C (assay at) [Methanocaldococcus jannaschii]
Cloning: expression in Escherichia coli [Methanocaldococcus jannaschii]
Names used: MjUDG [Methanocaldococcus jannaschii]; UDG [Methanocaldococcus jannaschii]